Noradrenergic signaling stimulating glycogenolysis (A) or glycogen synthesis (B)
Role of Glycogenolysis in Memory and Learning: Regulation by Noradrenaline, Serotonin and ATP. Marie E. Gibbs. Front Integr Neurosci. 2015;9:70. PMC4717441, F7

Noradrenergic signaling stimulating glycogenolysis (A) or glycogen synthesis (B). (A) β2-Adrenergic Gs-mediated formation of cAMP and phosphorylation of proteinkinase A (PKA) leads to conversion (phosphorylation) of phosphorylase b to the active phosphorylase a, which stimulates glycogen breakdown (conversion of glycogen to glucose-1-phosphate). (B) α2-Adrenergic Gi-mediated stimulation of the PI3K-AKT pathway leads to phosphorylation of glycogen synthase kinase (GSK) and dephosphorylation of glycogen synthase, which stimulates glycogen synthesis (incorporation of UDPglucose into glycogen).

Candidate Homo sapiens genes, from OCR of the figure and alias matching: PRKAR2A, AKT3, ADRB2, AKT1, PIK3R6, GSK3A, AKT2, PIK3R3, GNAI3, GNAZ, GNAT3, PRKACB, GNAS, GNAL, PRKAR1B, GSK3B, PIK3CA, PIK3CB, PIK3R5, PIK3R4, GNAI2, PRKACG, GNAO1, GNAT2, PRKAR2B, PIK3CD, PRKAR1A, GNAT1, GNAI1, PRKACA, PIK3CG
